molybdopterin synthase

Organism: Escherichia coli K-12

Reactions catalysed
Cyclic pyranopterin monophosphate + Water + thiocarboxylated small subunit of molybdopterin synthase => 4 Hydrogen Ion + 2 thiocarboxylated small subunit of molybdopterin synthase + Molybdopterin

Subunits
Molybdopterin synthase sulfur carrier subunit (moaD, UniProt P30748), 2 copies. Involved in Mo-molybdopterin cofactor biosynthetic process. Involved in sulfur transfer in the conversion of molybdopterin precursor Z to molybdopterin.
Molybdopterin synthase catalytic subunit (moaE, UniProt P30749), 2 copies, EC 2.8.1.12. Involved in Mo-molybdopterin cofactor biosynthetic process. Converts molybdopterin precursor Z to molybdopterin. This requires the incorporation of two sulfur atoms into precursor Z to generate a dithiolene group. The sulfur is provided by moaD.